Regulator: CCDC3 (coiled-coil domain containing 3)
Species: Homo sapiens
Database: CollecTRI2
Regulator class: other regulator or complex
Content: signed links from curated resources and from text mining of abstracts (ExTRI2); counts in brackets are statements of an increase or a decrease

Repressed targets (5):
- CERS1 (ceramide synthase 1): GOA; PMID 28827783
- CIDEA (cell death inducing DFFA like effector a): GOA; PMID 28827783
- FASN (fatty acid synthase): GOA
- HMGCS1 (3-hydroxy-3-methylglutaryl-CoA synthase 1): GOA; PMID 28827783
- SREBF1 (sterol regulatory element binding transcription factor 1): GOA; PMID 28827783
